Pathway figure: Identification of Novel microRNAs in Post-Transcriptional Control of Nrf2 Expression and Redox Homeostasis in Neuronal SH-SY5Y Cells.
Paper: Identification of Novel microRNAs in Post-Transcriptional Control of Nrf2 Expression and Redox Homeostasis in Neuronal, SH-SY5Y Cells. Madhusudhanan Narasimhan, et al. PLoS One. 2012;7(12):e51111. PMC3517581, F7
Text mining of the figure suggests these Homo sapiens genes: C1orf21, HSPA5, LAMA1, GNL3L, MMD, BMPR2, NFE2L2, GFAP, IL6, TNF, BCL2, APLP1, ELAVL2, PEG3, TAF9B, RECK, PDE7B

Caption: (A) “mirDIP” based computational analysis of tested miRs (miR144/153/27a/142-5p) and identification of number of genes that could be potentially targeted at the intersection of the 4 miRs. mirDIP generated list was used as an input file and a network was generated using another bioinformatic program, “Cytoscape_v2.8.2″. NFE2L2, which is at the intersection of 4 miRs is represented by a bold colored lines. While all the other target genes which are at the intersection of 4 miRs are represented by independent colored lines (miR144-brown; miR153-red; miR27a-black; miR142-5p-purple). (B) KEGG pathway mapping identified Prion disease as the predominant pathway at the intersection of miR144, miR153, miR27a, miR142-5p involving NFE2L2, one of the genes that is predicted to be regulated with a high –ln(p-value) of 20.79 by “DIANA-mirPath”. (C) Using the concept of network biology, we constructed miRNA-associated disease network (MDN) to visualize the relationship of miRs of our interest with multiple pathologic/pathogenic conditions. The network was generated by compiling the data manually from Pubmed (till 05/07/2012) along with the information from two other databases, Human miRNA Disease Database (HMDD - http://202.38.126.151/hmdd/mirna/md/) and miR2Disease (http://www.mir2disease.org/). This compiled data was used in “Cytoscape_v2.8.2″ to establish connections between miRs and associated diseases. Different diseases associated with indicated miRs are represented as light green colored nodes. Diseases associated with individual miRs are connected by specific colored edges (lines) and any two different miRs that share one common disease are connected by red colored edge. Neuro specific pathologies are represented in red font.
